MetaCyc pathway: poly(glycerol phosphate) wall teichoic acid biosynthesis

17 reactions in ModelSEED biochemistry, ordered through shared intermediates.

1. rxn00297 | UDP-N-acetyl-D-glucosamine 2-epimerase | UDP-N-acetylglucosamine <=> UDP-N-acetyl-D-mannosamine | EC 5.1.3.14; dG'0 -0.6 +/- 0.0 kcal/mol (openTECR)
2. rxn03852 | UDP-N-acetyl-D-mannosamine:N-acetyl-beta-D-glucosaminyldiphosphoundecaprenol beta-1,4-N-acetylmannosaminyltransferase | UDP-N-acetyl-D-mannosamine + Undecaprenyl diphospho N-acetyl-glucosamine <=> UDP + H+ + N-Acetyl-beta-D-mannosaminyl-1,4-N-acetyl-D- glucosaminyldiphosphoundecaprenol | EC 2.4.1.187; dG'0 -2.1 +/- 0.5 kcal/mol (eQuilibrator)
3. rxn27283 | TEICHOICSYN3-RXN.c | CDPglycerol + N-Acetyl-beta-D-mannosaminyl-1,4-N-acetyl-D- glucosaminyldiphosphoundecaprenol <=> CMP + H+ + prenyl-P-P-GlcNAc-ManNAc-P-Gro | EC 2.7.8.-, 2.7.8.44
4. rxn45281 | unnamed reaction | CDPglycerol + prenyl-P-P-GlcNAc-ManNAc-P-Gro <=> CMP + Teichoic-P-Gro | EC 2.7.8.12
5. rxn27284 | TEICHOICSYN5-RXN.c | Teichoic-P-Gro + UDP-GLUCOSE <=> UDP + H+ + Teichoic-P-Gro-Glc | EC 2.4.1.52
6. rxn27285 | TEICHOICSYN8-RXN.c | Peptidoglycans + Teichoic-P-Gro-Glc <=> di-trans,poly-cis-Undecaprenyl phosphate + Teichoic-peptidoglycan | EC 2.7.8.-
7. rxn19774 | WecA | UDP-N-acetylglucosamine + di-trans,poly-cis-Undecaprenyl phosphate <=> UMP + Undecaprenyl diphospho N-acetyl-glucosamine | EC 2.7.8.33
8. rxn08040 | UDP-N-acetyl-D-glucosamine:undecaprenyl-phosphate N-acetyl-D-glucosamine phosphotransferase | UDP-N-acetylglucosamine + Undecaprenylphosphate <=> UMP + Undecaprenyl diphospho N-acetyl-glucosamine | EC 2.7.8.33
9. rxn00621 | CTP:sn-glycerol-3-phosphate cytidylyltransferase | CTP + H+ + Glycerol-3-phosphate <=> PPi + CDPglycerol | EC 2.7.7.39; dG'0 -1.5 +/- 0.5 kcal/mol (eQuilibrator)
10. rxn06566 | CDPglycerol:poly(glycerophosphate) glycerophosphotransferase | CMP => CDPglycerol | EC 2.7.8.12; dG'0 -209.6 +/- 1.9 kcal/mol (dGPredictor)
11. rxn06669 | D-Alanine:alanyl-poly(glycerolphosphate) ligase (ADP-forming) | ATP + D-Alanine + (D-Ala1->2Gro-1-P)n <=> ADP + Phosphate + H+ + D-Alanyl-alanyl-poly(glycerolphosphate) | EC 6.3.2.16
12. rxn43297 | unnamed reaction | H2O + D-Alanyl-alanyl-poly(glycerolphosphate) + GlcNAc-(1->4)-MurNAc-pentapeptide-diphosphoundecaprenol <=> 2 H+ + Bactoprenyl diphosphate + di-trans,poly-cis-Undecaprenyl phosphate + Gro-P-Teichoic-peptidoglycan
13. rxn47312 | unnamed reaction | ATP + D-Alanine + ACP <=> PPi + AMP + D-Ala-DltC | EC 6.2.1.54
14. rxn42944 | unnamed reaction | L-1-PHOSPHATIDYL-GLYCEROL + D-Ala-DltC <=> ACP + 1-Phosphatidyl-2-O-D-Ala-Glycerol | EC 2.3.1.M31
15. rxn43493 | unnamed reaction | Teichoic-P-Gro-Glc + 1-Phosphatidyl-2-O-D-Ala-Glycerol <=> D-Alanyl-alanyl-poly(glycerolphosphate) + L-1-PHOSPHATIDYL-GLYCEROL
16. rxn41181 | unnamed reaction | H2O [inside] + ATP [inside] + Teichoic-P-Gro-Glc [inside] => ADP [inside] + Phosphate [inside] + H+ [inside] + Teichoic-P-Gro-Glc [outside] | EC 7.5.2.e; dG'0 -6.3 +/- 0.1 kcal/mol (eQuilibrator)
17. rxn43295 | unnamed reaction | UDP-glucose + Teichoic-P-Gro <=> UDP + H+ + Teichoic-P-Gro-Glc | EC 2.4.1.52

Classes: Teichoic Acid Biosynthesis; Cell Wall Biosynthesis; Cell Structure Biosynthesis